# The Uroplakin 2/3 (UPK2/3) Family (TC 8.A.90)

Transporter Classification Database family. Class 8: Accessory Factors Involved in Transport; subclass 8.A: Auxiliary transport proteins.

Uroplakins are a widespread group of vertebrate integral membrane proteins that belong to two different families: UPK1a and UPK1b belong to the large tetraspanin (TSPAN) gene family (see TC# 8.A.40.7), and UPK3a, UPK3b, UPK3c, UPK3d, UPK2a and UPK2b form the UPK2/3 tetraspanin-associated family. Uroplakins may have first appeared in vertebrates. Chicote et al. 2017 provided evidence that the UPK2/3 family originated by gene duplication and domain loss from a protoPTPRQ-like basal deuterostome gene. PTPRQs are members of the subtype R3 tyrosine phosphatase receptor (R3 PTPR) family, which are characterized by having a unique modular composition of extracellular fibronectin (FN3) repeats, a transmembrane helix, and a single intra- cytoplasmic phosphotyrosine phophatase (PTP) domain.The possibility of a deuterostome protoPTPRQ-like gene as an ancestor of the UPK2/3 family by gene duplication and loss of its PTP and fibronectin (FN3) domains, excluding the one closest to the transmembrane helix, is based on the following: (i) phylogenetic analyses, (ii) the existence of an identical intron/exon gene pattern between UPK2/3 and the corresponding genetic region in R3 PTPRs, (iii) the conservation of cysteine patterns and protein motifs between UPK2/3 and PTPRQ proteins and, (iv) the existence in tunicates, the closest organisms to vertebrates, of two sequences related to PTPRQ; one with the full subtype R3 modular characteristic and another without the PTP domain but with a short cytoplasmic tail with some sequence similarity to that of UPK3a (Chicote et al. 2017).